MNXR194721: peroxidase

Reaction: 2 4-Methylanilino radical (MNXM1137155) + 2 H2O (WATER) = 2 4-aminotoluene (MNXM66255) + H2O2 (MNXM732620)
Not balanced or not checked.
EC numbers: 1.11.1.7 (peroxidase)

The same reaction in each source database:
- SABIO-RK 11442: H2O2 + 2 p-Toluidine = 2 H2O + 2 4-Methylanilino radical
